# Tyrosine-protein phosphatase non-receptor type 14 (gene PTPN14, UniProt Q15678, HMDBP08929, locus 1q32.2); also called Protein-tyrosine phosphatase pez

Organism: Homo sapiens
Type: enzyme
EC: 3.1.3.48
Location: Cytoplasm; cytoskeleton
General function: Involved in phosphatase activity
Specific function: Protein tyrosine phosphatase which may play a role in the regulation of lymphangiogenesis, cell-cell adhesion, cell-matrix adhesion, cell migration, cell growth and also regulates TGF-beta gene expression, thereby modulating epithelial-mesenchymal transition. Mediates beta-catenin dephosphorylation at adhesion junctions. Acts as a negative regulator of the oncogenic property of YAP, a downstream target of the hippo pathway, in a cell density-dependent manner. May function as a tumor suppressor.
Domains: FERM_M (PF00373), Y_phosphatase (PF00102), FERM_C (PF09380), FERM_N (PF09379)

## Reactions
Protein tyrosine phosphate + Water = protein tyrosine + Phosphate (experimental data)

## Associated metabolites
Phosphate; Water; TGF-beta

## Gene Ontology
Biological process: negative regulation of cell proliferation; lymphangiogenesis; regulation of protein export from nucleus
Cellular component: cytoskeleton; nucleus; cytoplasm
Component: organelle; cytoskeleton; intracellular non-membrane-bounded organelle; non-membrane-bounded organelle
Function: phosphoprotein phosphatase activity; protein tyrosine phosphatase activity; phosphatase activity; phosphoric ester hydrolase activity; hydrolase activity; catalytic activity; hydrolase activity, acting on ester bonds; binding
Molecular function: protein tyrosine phosphatase activity; transcription cofactor activity
Process: cellular metabolic process; phosphorus metabolic process; phosphate metabolic process; dephosphorylation; protein amino acid dephosphorylation; metabolic process

## References
PMID 15489334, PMID 16710414, PMID 18691976, PMID 19369195, PMID 17081983, PMID 19413330, PMID 17525332, PMID 16959974, PMID 7733990, PMID 16534812